# MSMEG_3264 regulon

Organism: Mycobacterium sp. JLS
Source: RegPrecise 3
Regulator type: Transcription factor
Size: 9 genes in 2 operons
Method: comparative genomics reconstruction; positions are relative to the first gene's start codon

Regulated operons:
Operon MSMEG_3264
  Sites: TGCACATCTGTCCAGAACATCTGTTCA at -73 (score 5.3); AGAACATCTGTTCAGGGAGAATCTGTT at -60 (score 4.5)
  MSMEG_3264 (Mjls_2592): Transcriptional regulator for D-threitol and erythritol utilization, DeoR family
Operon MSMEG_3265-MSMEG_3266-MSMEG_3267-MSMEG_3268-MSMEG_3269-MSMEG_3270-MSMEG_3271-MSMEG_3272
  Site: TGAACAGATGTTCTGGACAGATGTGCA at -71 (score 8)
  MSMEG_3265 (Mjls_2593): homolog of sorbitol dehydrogenase
  MSMEG_3266 (Mjls_2594): Predicted erythritol ABC transporter 1, substrate-binding component
  MSMEG_3267 (Mjls_2595): Predicted erythritol ABC transporter, permease protein
  MSMEG_3268 (Mjls_2596): Predicted erythritol ABC transporter, permease protein
  MSMEG_3269 (Mjls_2597): Predicted erythritol ABC transporter 1, ATP-binding protein
  MSMEG_3270 (Mjls_2598): Predicted erythritol ABC transporter 1, ATP-binding protein
  MSMEG_3271 (Mjls_2599): D-erythrulose kinase
  MSMEG_3272 (Mjls_2600): D-erythrulose 4-phosphate isomerase

Biological process: Erythritol utilization; D-threitol utilization
Regulator family: DeoR
Regulator locus tag: Mjls_2592
Regulog: MSMEG_3264 - Mycobacteriaceae
